HSPB2: innate immunity interactions
Curated in InnateDB. Organism: Homo sapiens.

- GZMA interacts with HSPB2 (physical association). anti tag coimmunoprecipitation, lymphocyte, chronic myeloid leukemia cell, PMID 9647220